Possible Homo sapiens genes, matched automatically to the figure's text: IGF1, IGF1R, IRS1, PTEN, PDK1, TSC2, TSC1, LAT, RHEB

Caption: Aberrations of PI3K-Akt-mTORC1 signaling pathway in prostate cancer. Mutation-induced hyperactivated PI3K, Akt and overexpression of Rheb stimulate mTORC1. Loss of PTEN results in hyperactive Akt signaling. Androgens activate Akt via mTORC2 and via upregulation of L-type amino acid transporters (LAT) promote leucine-stimulated mTORC1 activation.
Paper: The impact of cow's milk-mediated mTORC1-signaling in the initiation and progression of prostate cancer. Bodo C Melnik, et al. Nutr Metab (Lond). 2012;9:74-74. PMC3499189, F3
Pathway figure: Aberrations of PI3K-Akt-mTORC1 signaling pathway in prostate cancer
